Pathway figure: Diagrammatic presentation of the mechanism of EMAP-II in combination with TMZ suppressed malignant biological behaviors of GSCs via miR-590-3p/MACC1 inhibiting PI3K/AKT/mTOR signaling pathway
Paper: Combination of Endothelial-Monocyte-Activating Polypeptide-II with Temozolomide Suppress Malignant Biological Behaviors of Human Glioblastoma Stem Cells via miR-590-3p/MACC1 Inhibiting PI3K/AKT/mTOR Signal Pathway. Wei Zhou, et al. Front Mol Neurosci. 2017;10:68. PMC5346543, F9
Candidate Homo sapiens genes, from OCR of the figure and alias matching: IGF1, MACC1, MTOR
